MNXR182428: 1.8.1.4-RXN.c.araexp.BCAA-dehydrogenase-DH-lipoyl_Pyruvate-dehydrogenase-lipoate

Reaction: NADH + 2 H(+) + a [pyruvate dehydrogenase E2 protein] N6-lipoyl-L-lysine = BCAA-dehydrogenase-DH-lipoyl + NAD(+)
Mass and charge balanced.
EC numbers: 1.8.1.4 (dihydrolipoyl dehydrogenase)

The same reaction in each source database:
- ModelSEED rxn37653 (1.8.1.4-RXN.c.araexp.BCAA-dehydrogenase-DH-lipoyl_Pyruvate-dehydrogenase-lipoate): NAD + BCAA-dehydrogenase-DH-lipoyl = NADH + H+ + Pyruvate-dehydrogenase-lipoate
